hsa-miR-597-5p
Homo sapiens, DIANA-TarBase

Experimentally supported targets (22):
- AFF4 (ALF transcription elongation factor 4)
- ARID5B (AT-rich interaction domain 5B)
- C5orf24 (chromosome 5 open reading frame 24)
- DCAF12 (DDB1 and CUL4 associated factor 12)
- DHX36 (DEAH-box helicase 36)
- FKTN (fukutin)
- ITGB8 (integrin subunit beta 8)
- KIAA0232 (KIAA0232)
- KLHL9 (kelch like family member 9)
- KNL1 (kinetochore scaffold 1)
- LCP1 (lymphocyte cytosolic protein 1)
- MBNL1 (muscleblind like splicing regulator 1)
- NCOA1 (nuclear receptor coactivator 1)
- NTRK2 (neurotrophic receptor tyrosine kinase 2)
- PELI1 (pellino E3 ubiquitin protein ligase 1)
- PHF12 (PHD finger protein 12)
- PLCB3 (phospholipase C beta 3)
- SRGN (serglycin)
- SUGT1 (SGT1 assembly cochaperone of MIS12 kinetochore complex)
- TSC1 (TSC complex subunit 1)
- VCP (valosin containing protein)
- WTAP (WT1 associated protein)
